LSP1: innate immunity interactions
Curated in InnateDB. Organism: Homo sapiens.

RORA interacts with LSP1 (physical association). two hybrid, PMID 15604093